Pathway figure: Activation of NFKB by the PI3K/AKT and MAPK pathways
Paper: The Role of B-RAF Mutations in Melanoma and the Induction of EMT via Dysregulation of the NF-κB/Snail/RKIP/PTEN Circuit. Kimberly Lin, et al. Genes Cancer. 2010 May;1(5):409-420. PMC2933925, Figure 4

Caption: Activation of NF-κB by the PI3K/AKT and MAPK pathways. (A) Activation of NF-κB via the PI3K/AKT pathway. Activation of the PI3K pathway by RAS results in the production of AKT. AKT activates NF-κB through the activation of IKK. Activation of NF-κB results in Snail-induced EMT. PI3K signaling is antagonized by PTEN; however, up-regulation in Snail inhibits PTEN, resulting in a self-amplification cycle. (B) Activation of NF-κB via the MAPK pathway NF-κB is regulated through MEK-induced activation of IKK and ERK-induced up-regulation of Snail. (C) Regulation of Snail via RKIP and PTEN up-regulation of Snail through the PI3K/AKT and MAPK pathways inhibits both PTEN and RKIP, which then, in turn, amplifies the expression of Snail.
